Reaction: 2-Hydroxy-2-phenylacetaldehyde + NAD(+) = NADH + phenylglyoxal
Not balanced or not checked.
Compounds:
- 2-Hydroxy-2-phenylacetaldehyde (MNXM1099844; sabiorkM:30370)
- NAD(+) (MNXM8; chebi:57540), C21H26N7O14P2, charge -1, SMILES NC(=O)C1=CC=C[N+]([C@@H]2O[C@H](COP(=O)([O-])OP(=O)([O-])OC[C@H]3O[C@@H](N4C=NC5=C4N=CN=C5N)[C@H](O)[C@@H]3O)[C@@H](O)[C@H]2O)=C1
- NADH (MNXM10; chebi:57945), C21H27N7O14P2, charge -2, SMILES NC(=O)C1=CN([C@@H]2O[C@H](COP(=O)([O-])OP(=O)([O-])OC[C@H]3O[C@@H](N4C=NC5=C4N=CN=C5N)[C@H](O)[C@@H]3O)[C@@H](O)[C@H]2O)C=CC1
- phenylglyoxal (MNXM75004; chebi:88868), C8H6O2, charge 0, SMILES O=CC(=O)C1=CC=CC=C1

The same reaction in each source database:
- SABIO-RK: NAD+ + 2-Hydroxy-2-phenylacetaldehyde = NADH + H+ + Phenylglyoxal

Names: L-iditol 2-dehydrogenase
EC numbers: 1.1.1.14 (L-iditol 2-dehydrogenase)
Source identifiers: SABIO-RK 14916
MetaNetX MNXR172723
